IL2: innate immunity interactions
Curated in InnateDB. Organism: Homo sapiens.

A2M interacts with IL2 (physical association). comigration in non denaturing gel electrophoresis, PMID 9780213
Complex of 3 interactors (physical association). isothermal titration calorimetry, PMID 15178252
Complex of 3 interactors (physical association). protein cross-linking with a bifunctional reagent, blast cell, PMID 8568232
Complex of 3 interactors (physical association). protein cross-linking with a bifunctional reagent, natural killer cell, acute lymphoblastic leukemia cell line, PMID 8568232
Complex of 3 interactors (physical association; IL2 dna). electrophoretic mobility supershift assay, PMID 7623820
Complex of 3 interactors (physical association; IL2 dna). electrophoretic mobility supershift assay, epithelial cell, gastric cancer cell line, PMID 15980153
Complex of 4 interactors (physical association). isothermal titration calorimetry, PMID 15178252; protein cross-linking with a bifunctional reagent, blast cell, PMID 8568232
Complex of 4 interactors (physical association; IL2 dna). electrophoretic mobility supershift assay, T cell, T-lymphocyte cell line, PMID 9417115
EP300 interacts with IL2 (physical association; IL2 dna). chromatin immunoprecipitation assays, T cell, T-lymphocyte cell line, PMID 15286281
FOS interacts with IL2 (physical association; IL2 dna). electrophoretic mobility supershift assay, mononuclear cell, peripheral blood, PMID 9590239; unspecified method, PMID 8660843; chromatin immunoprecipitation assay, T cell, T-lymphocyte cell line, PMID 20557936
FOXP3 interacts with IL2 (physical association; IL2 dna). unspecified method, PMID 11483607; chromatin immunoprecipitation assay, T cell, peripheral blood mononuclear cell, PMID 22806628; chromatin immunoprecipitation assay, regulatory T cell, peripheral blood, PMID 23954131
HDAC1 interacts with IL2 (physical association; IL2 dna). chromatin immunoprecipitation assay, T cell, peripheral blood, PMID 21976679; chromatin immunoprecipitation assay, T cell, peripheral blood mononuclear cell, PMID 17056544
IL2 interacts with CREB1 (physical association; IL2 dna). electrophoretic mobility supershift assay, T cell, blood, PMID 15841182; electrophoretic mobility supershift assay, T cell, blood, PMID 11313407
IL2 interacts with CREM (physical association; IL2 dna). electrophoretic mobility supershift assay, T cell, blood, PMID 15841182; chromatin immunoprecipitation assay, T cell, peripheral blood mononuclear cell, PMID 20694009; chromatin immunoprecipitation assay, T cell, T-lymphocyte cell line, PMID 17056544
IL2 interacts with CREM (transcriptional regulation; IL2 dna). electrophoretic mobility supershift assay, PMID 9545284
IL2 interacts with CTNNB1 (physical association; IL2 dna). chromatin immunoprecipitation assay, regulatory T cell, peripheral blood, PMID 23954131
IL2 interacts with IKZF3 (transcriptional regulation; IL2 dna). chromatin immunoprecipitation assay, T cell, peripheral blood mononuclear cell, PMID 20676092
IL2 interacts with IL2RA (physical association). nuclear magnetic resonance, PMID 12649439; surface plasmon resonance, PMID 8960125; competition binding, pro-B cell, peripheral blood, PMID 8894436; surface plasmon resonance, PMID 8580082; competition binding, T cell, leukemia cell line, PMID 1940342; protein cross-linking with a bifunctional reagent, lymphocyte, PMID 3095922; anti bait coimmunoprecipitation, lymphocyte, PMID 3095922; competition binding, T cell, PMID 6815536; isothermal titration calorimetry, PMID 15178252
IL2 interacts with IL2RA (physical association; IL2 dna). nuclear magnetic resonance, PMID 12649439; surface plasmon resonance, PMID 8960125; competition binding, pro-B cell, peripheral blood, PMID 8894436; surface plasmon resonance, PMID 8580082; competition binding, T cell, leukemia cell line, PMID 1940342; protein cross-linking with a bifunctional reagent, lymphocyte, PMID 3095922; anti bait coimmunoprecipitation, lymphocyte, PMID 3095922; competition binding, T cell, PMID 6815536; isothermal titration calorimetry, PMID 15178252
IL2 interacts with IL2RG (physical association). biophysical, PMID 8006584; anti tag coimmunoprecipitation, T cell, leukemia cell, PMID 11418623; anti tag coimmunoprecipitation, natural killer cell, acute lymphoblastic leukemia cell line, PMID 7681595; pull down, natural killer cell, acute lymphoblastic leukemia cell line, PMID 7681595
IL2 interacts with Il2ra (physical association). surface plasmon resonance, PMID 8580082; competition binding, fibroblast, kidney, PMID 8894436
IL2 interacts with JUN (physical association; IL2 dna). electrophoretic mobility supershift assay, mononuclear cell, peripheral blood, PMID 9590239; electrophoretic mobility shift assay, T cell, T-lymphocyte cell line, PMID 9065434; chromatin immunoprecipitation assay, T cell, T-lymphocyte cell line, PMID 20557936
IL2 interacts with MSN (physical association; IL2 dna). pull down, T cell, T-lymphocyte cell line, PMID 11207255
IL2 interacts with NFATC1 (physical association; IL2 dna). unspecified method, PMID 8441422; chromatin immunoprecipitation assay, T cell, T-lymphocyte cell line, PMID 20557936; chromatin immunoprecipitation assay, T cell, T-lymphocyte cell line, PMID 16498406
IL2 interacts with NFATC2 (physical association; IL2 dna). unspecified method, PMID 8441422; chromatin immunoprecipitation assay, T cell, T-lymphocyte cell line, PMID 20557936
IL2 interacts with Nfatc1 (physical association; IL2 dna). electrophoretic mobility supershift assay, embryonic kidney cell line, PMID 19718038
IL2 interacts with POU2F1 (physical association; IL2 dna). unspecified method, PMID 3260003; unspecified method, PMID 8473495; unspecified method, PMID 8660843; chromatin immunoprecipitation assay, T cell, T-lymphocyte cell line, PMID 16498406
IL2 interacts with RPS3 (physical association). chromatin immunoprecipitation assays, T cell, T-cell lymphoma cell, PMID 18045535
IL2 interacts with TCF7 (physical association; IL2 dna). chromatin immunoprecipitation assay, regulatory T cell, peripheral blood, PMID 23954131
IL2 interacts with XRCC5 (physical association; IL2 dna). chromatin immunoprecipitation assays, T cell, T-lymphocyte cell line, PMID 17389650
IL2 physically interacts with EGR1 (physical interaction; EGR1 dna, IL2 dna). electrophoretic mobility shift assay, PMID 12560487
IL2 physically interacts with EGR4 (physical interaction; IL2 dna). electrophoretic mobility shift assay, PMID 12560487
IL2 physically interacts with FOXK2 (physical interaction; IL2 dna). electrophoretic mobility supershift assay, T cell, T-lymphocyte cell line, PMID 9065434; electrophoretic mobility shift assay, PMID 9065434
IL2 physically interacts with HMGA1 (physical interaction; IL2 dna). electrophoretic mobility supershift assay, PMID 8934574
IL2 physically interacts with NFATC2 (physical interaction; IL2 dna). electrophoretic mobility shift assay, PMID 12560487
IL2 physically interacts with REL (physical interaction; IL2 dna). electrophoretic mobility supershift assay, PMID 1508203
IL2RB interacts with IL2 (physical association). competition binding, natural killer cell, acute lymphoblastic leukemia cell line, PMID 1940342; coimmunoprecipitation, T cell, leukemia cell line, PMID 1940342; protein cross-linking with a bifunctional reagent, T cell, PMID 3095922; anti bait coimmunoprecipitation, lymphocyte, PMID 3095922; protein cross-linking with a bifunctional reagent, natural killer cell, acute lymphoblastic leukemia cell line, PMID 3098894; isothermal titration calorimetry, PMID 15178252
ILF3 interacts with IL2 (physical association; IL2 dna). chromatin immunoprecipitation assays, T cell, T-lymphocyte cell line, PMID 17389650
NFATC1 physically interacts with IL2 (physical interaction; IL2 dna). electrophoretic mobility shift assay, PMID 12560487
RELA interacts with IL2 (physical association). chromatin immunoprecipitation assays, T cell, T-cell lymphoma cell, PMID 18045535; chromatin immunoprecipitation assay, T cell, T-lymphocyte cell line, PMID 17056544
RELA interacts with IL2 (physical association; IL2 dna). chromatin immunoprecipitation assays, T cell, T-cell lymphoma cell, PMID 18045535; chromatin immunoprecipitation assay, T cell, T-lymphocyte cell line, PMID 17056544
RUNX1 interacts with IL2 (physical association; IL2 dna). chromatin immunoprecipitation assay, T cell, T-lymphocyte cell line, PMID 22253733
SP1 physically interacts with IL2 (physical interaction; IL2 dna). electrophoretic mobility shift assay, PMID 12560487
XRCC6 interacts with IL2 (physical association; IL2 dna). chromatin immunoprecipitation assays, T cell, T-lymphocyte cell line, PMID 17389650